Target: NRP1
Organism: Homo sapiens
Identifier: O14786
Protein name: Neuropilin-1

Regulation collected from pathway and interaction resources:
1. VEGFA (Vascular endothelial growth factor A, long form) activates NRP1 [BioGRID, CellPhoneDB, CellTalkDB, DIP, DLRP, Fantom5, HINT, HPMR, HPRD, ICELLNET, IntAct, Lit-BM-17, Ramilowski2015, SPIKE, STRING, Wang, connectomeDB2020, iTALK; PMID 11986311, 20363638, 10409677, 15637071, 16763549, 17222790, 9529250, 10498602, 11333271, 9712843, 11886873, 16423422, 17575273, 18325345, 21939755, 22318724, 30236477, 11181169, 21653826, 22897854, 17145710]
2. SEMA3A (Semaphorin-3A) activates (majority of sources) or inhibits NRP1 [CellPhoneDB, CellTalkDB, DIP, EMBRACE, Fantom5, HPMR, HPRD, ICELLNET, KEGG, Ramilowski2015, SIGNOR, STRING, Wang, connectomeDB2020, iTALK; PMID 10520994, 15721238, 9331348, 10498602, 15121181, 15814794, 29067024, 10196546, 25335892]
3. KDR (Vascular endothelial growth factor receptor 2) activates NRP1 [BioGRID, HINT, HPRD, IntAct, PhosphoPoint, SPIKE, Wang; PMID 11948691, 19857463, 26037503, 16763549, 17222790, 11333271, 17145710]
4. VEGFB (Vascular endothelial growth factor B) acts on NRP1 [CellPhoneDB, CellTalkDB, DLRP, EMBRACE, Fantom5, HINT, HPMR, HPRD, ICELLNET, Ramilowski2015, STRING, UniProt, connectomeDB2020, iTALK; PMID 40967710409677, 10409677, 409677, 11181169, 1041]
5. L1CAM (Neural cell adhesion molecule L1) activates NRP1 [BioGRID, HINT, HPMR, KEGG, Wang; PMID 16377081, 25315821, 10520994, 15121181]
6. PGF (Placenta growth factor) activates NRP1 [CellPhoneDB, CellTalkDB, DLRP, EMBRACE, Fantom5, HPMR, HPRD, ICELLNET, Ramilowski2015, SPIKE, STRING, Wang, connectomeDB2020, iTALK; PMID 1198631111986310, 11986311, 9712843, 16189514]
7. SEMA3B (Semaphorin-3B) activates NRP1 [CellTalkDB, Fantom5, HPMR, HPRD, Ramilowski2015, SIGNOR, SPIKE, Wang, connectomeDB2020, iTALK; PMID 10196546, 25335892, 16189514]
8. SEMA3F (Semaphorin-3F) acts on NRP1 [CellTalkDB, Cellinker, ELM, EMBRACE, Fantom5, HPRD, Ramilowski2015, connectomeDB2020, iTALK; PMID 9883722, 26633812, 20387901]
9. FGF4 (Fibroblast growth factor 4) acts on NRP1 [CellTalkDB, Cellinker, Fantom5, HPRD, ICELLNET, Ramilowski2015, connectomeDB2020, iTALK; PMID 15695515, 16597617]
10. FGF7 (Fibroblast growth factor 7) acts on NRP1 [CellTalkDB, Cellinker, EMBRACE, Fantom5, HPRD, ICELLNET, Ramilowski2015, connectomeDB2020, iTALK; PMID 15695515, 16597617]
11. FLT1 (Vascular endothelial growth factor receptor 1) acts on NRP1 [Cellinker, HPRD, PhosphoPoint; PMID 32589946, 10842181]
12. HGF (Hepatocyte growth factor) acts on NRP1 [CellTalkDB, ICELLNET; PMID 18065694, 15695515]
13. SEMA3D (Semaphorin-3D) acts on NRP1 [CellTalkDB, EMBRACE, Fantom5, Ramilowski2015, connectomeDB2020, iTALK, talklr; PMID 27439112, 15456815]
14. SEMA3E (Semaphorin-3E) acts on NRP1 [Baccin2019, CellTalkDB, Cellinker, EMBRACE, Fantom5, STRING, iTALK; PMID 27439112, 20664165]
15. ALCAM (CD166 antigen) acts on NRP1 [connectomeDB2020; PMID 31300520]
16. C3 (Complement C3) acts on NRP1 [ICELLNET, connectomeDB2020; PMID 31572401]
17. C4A (Complement C4-A) acts on NRP1 [ICELLNET, connectomeDB2020; PMID 31572401]
18. CNTN2 (Contactin-2) acts on NRP1 [CellTalkDB, EMBRACE, Fantom5, STRING, iTALK; PMID 22836270]
19. EGF (Pro-epidermal growth factor) acts on NRP1 [CellTalkDB; PMID 24556756]
20. FGF1 (Fibroblast growth factor 1) acts on NRP1 [CellTalkDB, Cellinker, EMBRACE, Fantom5, HPRD, ICELLNET, Ramilowski2015, connectomeDB2020, iTALK; PMID 15695515]
21. FGF2 (Fibroblast growth factor 2) activates NRP1 [CellTalkDB, Cellinker, EMBRACE, Fantom5, HPRD, ICELLNET, Ramilowski2015, Wang, connectomeDB2020, iTALK; PMID 15695515]
22. FGFR1 (Fibroblast growth factor receptor 1) acts on NRP1 [HPRD, ICELLNET, PhosphoPoint; PMID 15695515]
23. HHEX (Hematopoietically-expressed homeobox protein HHEX) acts on NRP1 [SPIKE; PMID 12588764]
24. MET (Hepatocyte growth factor receptor) acts on NRP1 [Cellinker; PMID 28536399]
25. SEMA3C (Semaphorin-3C) acts on NRP1 [CellTalkDB, EMBRACE, Fantom5, HPRD, Ramilowski2015, STRING, connectomeDB2020, iTALK; PMID 9331348]
26. SEMA4A (Semaphorin-4A) acts on NRP1 [CellTalkDB, ICELLNET; PMID 23913274]
27. TNFRSF11B (Tumor necrosis factor receptor superfamily member 11B) acts on NRP1 [Cellinker; PMID 32589946]
28. Signalling regulators without a cited paper, each activates NRP1: ENOPH1, SEMA7A, TBK1 [KEGG]
29. NR2F2 (COUP transcription factor 2) induces transcription of NRP1 [ARACNe-GTEx, ExTRI, GEREDB, NTNU.Curated, Pavlidis2021, ReMap, DoRothEA confidence C; PMID 18815287, 19144989, 22492355]
30. E2F1 (Transcription factor E2F1) induces transcription of NRP1 [ExTRI, NTNU.Curated, PAZAR, Pavlidis2021, ReMap, TFactS, DoRothEA confidence B; PMID 17178835]
31. EMX1 (Homeobox protein EMX1) induces transcription of NRP1 [SIGNOR; PMID 26534986]
32. ESR1 (Estrogen receptor) regulates transcription of NRP1 [HTRIdb, PAZAR, ReMap, DoRothEA confidence B; PMID 18414489]
33. ETS1 (Protein C-ets-1) induces transcription of NRP1 [ARACNe-GTEx, ExTRI, GEREDB, NTNU.Curated, PAZAR, ReMap, RegNetwork, TRED, DoRothEA confidence A; PMID 12613541]
34. FOXP3 (Forkhead box protein P3) regulates transcription of NRP1 [HTRIdb; PMID 20554955]
35. NOTCH1 (Neurogenic locus notch homolog protein 1) induces transcription of NRP1 [GOA; PMID 15107403]
36. REST (RE1-silencing transcription factor) represses transcription of NRP1 [ExTRI, NTNU.Curated, TRRUST, DoRothEA confidence D; PMID 16330548]
37. STAT1 (Signal transducer and activator of transcription 1-alpha/beta) regulates transcription of NRP1 [ARACNe-GTEx, HOCOMOCO, PAZAR, DoRothEA confidence B; PMID 17558387]
38. hsa-miR-338 targets the mRNA of NRP1 [miRTarBase, ncRDeathDB; PMID 24736504, 33262463]
39. hsa-miR-124-3p targets the mRNA of NRP1 [miRTarBase; PMID 33912463]
40. hsa-miR-141-3p targets the mRNA of NRP1 [miRTarBase; PMID 31572065]
41. hsa-miR-145-3p targets the mRNA of NRP1 [miRTarBase; PMID 32420217]
42. hsa-miR-185-3p targets the mRNA of NRP1 [miRTarBase; PMID 33846300]
43. hsa-miR-200c targets the mRNA of NRP1 [miRTarBase; PMID 31898520]
44. hsa-miR-205-5p targets the mRNA of NRP1 [miRTarBase; PMID 32420217]
45. hsa-miR-206 targets the mRNA of NRP1 [miRTarBase; PMID 27014911]
46. hsa-miR-26a-5p targets the mRNA of NRP1 [miRTarBase; PMID 26406949]
47. hsa-miR-338-5p targets the mRNA of NRP1 [ncRDeathDB; PMID 24736504]
48. hsa-miR-9 targets the mRNA of NRP1 [miRTarBase; PMID 27895497]
49. Binding partners, no direction known: FLNA [Adhesome, Lit-BM-17; PMID 24021649]; NRP1 [HINT, HPRD; PMID 20151671, 25315821, 27720589, 29430837, 33082294, 37513474, 9856463]; NRP2 [Adhesome, HPRD; PMID 9856463]

Intercellular roles and location: adhesion, cell adhesion, cell surface, extracellular, intracellular, ligand, ligand regulator, plasma membrane, plasma membrane transmembrane, receptor, receptor regulator, secreted, transmembrane